Mitochondrial protein import

Organism: Homo sapiens
Source: Reactome R-HSA-1268020; GO: protein localization to mitochondrion (GO:0070585)

A human mitochondrion contains about 1500 proteins, more than 99% of which are encoded in the nucleus, synthesized in the cytosol and imported into the mitochondrion. Proteins are targeted to four locations (outer membrane, intermembrane space, inner membrane, and matrix) and must be sorted accordingly (reviewed in Kutik et al. 2007, Milenkovic et al. 2007, Bolender et al. 2008, Endo and Yamano 2009, Wiedemann and Pfanner 2017, Kang et al. 2018). Newly synthesized proteins are transported from the cytosol across the outer membrane by the TOMM40:TOMM70 complex. Proteins that contain presequences first interact with the TOMM20 subunit of the complex while proteins that contain internal targeting elements first interact with the TOMM70 subunit. After initial interaction the protein is conducted across the outer membrane by TOMM40 subunits. In yeast some proteins such as Aco1, Atp1, Cit1, Idh1, and Atp2 have both presequences that interact with TOM20 and mature regions that interact with TOM70 (Yamamoto et al. 2009).
After passage across the outer membrane, proteins may be targeted to the outer membrane via the SAMM50 complex, to the inner membrane via the TIMM22 or TIMM23 complexes (reviewed in van der Laan et al. 2010), to the matrix via the TIMM23 complex (reviewed in van der Laan et al. 2010), or proteins may fold and remain in the intermembrane space (reviewed in Stojanovski et al. 2008, Deponte and Hell 2009, Sideris and Tokatlidis 2010). Presequences on matrix and inner membrane proteins cause interaction with TIMM23 complexes; internal targeting sequences cause outer membrane proteins to interact with the SAMM50 complex and inner membrane proteins to interact with the TIMM22 complex. While in the intermembrane space hydrophobic proteins are chaperoned by the TIMM8:TIMM13 complex and/or the TIMM9:TIMM10:FXC1 complex.
PMID: 19453276, 28301740, 19720617, 28765093, 17696772, 17998403, 19767391, 20214493, 20100523, 18174896, 17996737

Parent pathway: Protein localization

Steps in order:

1. TOMM40 complex translocates proteins from the cytosol to the mitochondrial intermembrane space
Inputs: Cargo of TOMM40 [cytosol]
Outputs: Cargo of TOMM40 [mitochondrial intermembrane space]
Catalysed by: TOMM70:TOMM40 [mitochondrial outer membrane], transmembrane protein transporter activity
As inferred from the yeast TOM40:TOM70 complex, the human TOMM40:TOMM70 complex transports precursor proteins from the cytosol, across the outer membrane of the mitochondrion, and into the intermembrane space from where they may be targeted to all locations within the mitochondrion. As inferred from yeast, TOMM40, TOMM22, TOMM5, TOMM6, and TOMM7 probably form the general import pore across the membrane. On the cytosolic side TOMM20 and TOMM22 interact with presequences on mitochondrial precursors while TOMM70 interacts with hydrophobic sequences in mature internal regions of mitochondrial proteins.
In yeast, experimentally verified substrates of the TOM40:TOM70 complex include ATP1 (ATP5A1 in human), ATP2 (ATP5B in human), ATP9 (ATP5G1 in human), TOM40 (TOMM40 in human), SSC1 (mtHsp70, HSPA9 in human), CIT1 (CS in human), ACO1 (ACO2 in human), IDH1 (IDH3G in human), BCS1 (BCS1L in human), CYT1 (CYC1 in human), TIM54 (TIMM54 in human), TIM22 (TIMM22 in human), AAC (ADP/ATP translocase 1, ANT, SLC25A4 in human), HSP60, and CYB2. In humans, TOMM40 has been shown to be a substrate (Humphries et al. 2005). In yeast some proteins such as ACO1, ATP1, CIT1, IDH1, and ATP2 contain both presequences that interact with TOM20 and mature regions that interact with TOM70 (Yamamoto et al. 2009). Most proteins imported into mitochondria are anticipated to be transported through the TOMM40:TOMM70 complex.
Where:
  Cargo of TOMM40 = any of TOMM40, SLC25A4, ATP5A1(1-553) (ATP5F1A), ATP5G1(1-136) (ATP5MC1), ATP5B(1-529) (ATP5F1B), ACO2(1-780), CS(1-466), CYC1(1-325), HSPD1(1-573), HSPA9(1-679), IDH3G(1-393), BCS1L, TIMM22
  TOMM70:TOMM40 = complex of TOMM20, TOMM6, 2 TOMM40, TOMM5, 2 TOMM70, TOMM22, TOMM7
PMID: 19453276, 15644312, 19767391, 18174896
Leads to: step 4, step 14, step 7, step 2, step 12, step 13, step 11

2. TIMM9:TIMM10 binds hydrophobic proteins
Inputs: Proteins Chaperoned by TIMM9:TIMM10 [mitochondrial intermembrane space] + TIMM9:TIMM10 [mitochondrial inner membrane]
Outputs: TIMM9:TIMM10:Protein [mitochondrial inner membrane]
As inferred from the yeast TIM9:TIM10 complex, the human TIMM9:TIMM10:FXC1 complex chaperones hydrophobic membrane proteins in the intermembrane space until their insertion into the inner or outer membrane. Whereas the yeast TIM9:TIM10 complex is soluble in the intermembrane space, the human TIMM9:TIMM10 complex is associated with the outer surface of the inner membrane (Muhlebein et al. 2004).
Experimentally verified substrates of the yeast TIM9:TIM10 complex include AAC (ADP/ATP translocase 1, ANT, SLC25A4 in human), TIM17 (TIMM17 in human), TOM40 (TOMM40 in human), TIM23 (TIMM23 in human), TIM22 (TIMM22 in human), and Tafazzin (Tafazzin, TAZ in human). Many other mitochondrial proteins are anticipated to be chaperoned by the TIMM9:TIMM10 complex.
Where:
  Proteins Chaperoned by TIMM9:TIMM10 = any of SLC25A6, SLC25A4, TIMM17A, TIMM17B, TIMM22, TIMM23, Tafazzin
  TIMM9:TIMM10 = complex of 4xHC-TIMM10, 4xHC-TIMM9
  4xHC-TIMM10: with L-cystine (cross-link) at 29, L-cystine (cross-link) at 33
  4xHC-TIMM9: with L-cystine (cross-link) at 28, L-cystine (cross-link) at 32
  TIMM9:TIMM10:Protein = complex of TIMM9:TIMM10, Proteins Chaperoned by TIMM9:TIMM10
PMID: 19453276, 14726512, 18174896
Leads to: step 3

3. TIMM9:TIMM10 transfers proteins to TIMM22
Inputs: TIMM22 + TIMM9:TIMM10:Protein + 4xHC-TIMM10B
Outputs: TIMM9:TIMM10:TIMM10B:TIM22:Protein
Location: mitochondrial inner membrane
TIMM9:TIMM10 with bound substrate protein interacts with FXC1 (TIMM9B, TIMM10B) and TIMM22 at the inner membrane (Muhlenbein et al. 2004). It is believed that TIMM22 then inserts the protein into the inner membrane and TIMM9:TIMM10 and FXC1 are released.
Where:
  4xHC-TIMM10B: with L-cystine (cross-link) at 28, L-cystine (cross-link) at 32
  TIMM9:TIMM10:TIMM10B:TIM22:Protein = complex of TIMM22, Proteins Chaperoned by TIMM9:TIMM10, TIMM9:TIMM10:TIMM10B
  TIMM9:TIMM10:TIMM10B = complex of 4xHC-TIMM10, 4xHC-TIMM10B, 4xHC-TIMM9
PMID: 19453276, 14726512, 18174896
Leads to: step 13

4. Precursor proteins enter TIMM23 SORT
Inputs: Precursor Cargo of TIMM23 SORT [mitochondrial intermembrane space] + TIMM23 Complex [mitochondrial inner membrane]
Outputs: TIMM23 SORT:Precursor Cargo [mitochondrial inner membrane]
As inferred from the yeast TIM23 complex, the human TIMM23 complex resides in the inner membrane of the mitochondrion and transfers precursor proteins to the inner membrane. The TIMM23 complex appears to adopt different configurations (and perhaps different subunit compositions) depending on whether the substrate is destined for the inner membrane or the matrix. Here we refer to the TIMM23 SORT complex as the configuration that delivers inner membrane proteins. The TIMM21 subunit is required for this activity. In yeast, the N-terminal presequences of precursors first interact with TIM50 and TIM23 (TIMM50 and TIMM23 in human, Zhang et al. 2013). The TIM17 and TIM23 subunits (TIMM17 and TIMM23 in human) form a channel and are required to initiate translocation of precursors.
In yeast experimentally verified substrates of the TIM23 SORT complex targeted to the inner membrane include CYB2, DLD (LDHD in human), ATP9 (ATP5G1 in human), COQ2, TIM54 (TIMM54 in human), COX4, COX5A, and ATP2 (ATP5B in human). Many other inner membrane proteins are believed to be substrates of the TIMM23 complex.
Where:
  Precursor Cargo of TIMM23 SORT = any of NDUFB8(1-186), ATP5B(1-529) (ATP5F1B), ATP5G1(1-136) (ATP5MC1), COQ2(1-371), LDHD(1-507)
  TIMM23 Complex = complex of TIMM21, TIMM23, TIMM17, TIMM50, PAM Complex
  TIMM17 = any of TIMM17A, TIMM17B
  PAM Complex = complex of GRPEL1,2, TIMM44(?-452), HSPA9, DNAJC19, PAM16
  GRPEL1,2 = any of GRPEL1, GRPEL2
  TIMM23 SORT:Precursor Cargo = complex of Precursor Cargo of TIMM23 SORT, TIMM23 Complex
PMID: 19453276, 23811401, 18174896
Leads to: step 5

5. MPP cleaves targeting peptide (presequence) of inner membrane precursors
Inputs: TIMM23 SORT:Precursor Cargo [mitochondrial inner membrane] + H2O [mitochondrial matrix]
Outputs: TIMM23 SORT:Cargo [mitochondrial inner membrane] + Mitochondrial targeting peptides (from inner membrane proteins) [mitochondrial matrix]
Catalysed by: Mitochondrial processing peptidase [mitochondrial matrix], metalloendopeptidase activity (active unit: PMPCB) (EC 3.4.24.-)
As inferred from yeast, the alpha subunit of the mitochondrial processing peptidase (MPP) binds presequences of mitochondrial precursors and the beta subunit cleaves the presequence. After cleavage, proteins destined for the inner membrane are released laterally from TIMM23 SORT into the membrane.
Where:
  TIMM23 SORT:Cargo = complex of TIMM23 Complex, Cargo of TIMM23 SORT
  Cargo of TIMM23 SORT = any of NDUFB8, ATP5B (ATP5F1B), ATP5MC1, COQ2, LDHD(?-507)
  Mitochondrial targeting peptides (from inner membrane proteins) = any of NDUFB8(1-28), ATP5B(1-47) (ATP5F1B), ATP5G1(1-61) (ATP5MC1), COQ2(1-34), LDHD(1-?)
  Mitochondrial processing peptidase = complex of PMPCB:Zn2+, PMPCA
  PMPCB:Zn2+ = complex of PMPCB, Zn2+
PMID: 19453276, 18174896
Leads to: step 9, step 6

6. TIMM23 SORT inserts proteins into inner membrane
Inputs: TIMM23 SORT:Cargo
Outputs: TIMM23 Complex + Cargo of TIMM23 SORT
Location: mitochondrial inner membrane
Catalysed by: TIMM23 SORT:Cargo, membrane insertase activity (active unit: TIMM23 Complex)
As inferred from the yeast TIM23 complex, the human TIMM23 complex resides in the inner membrane of the mitochondrion and transfers precursor proteins to the inner membrane. The presequences of proteins targeted to the inner membrane are transferred to the matrix where they are cleaved. Sequences in the mature regions of the proteins then interact with the TIMM23 complex to halt transfer across the inner membrane and the proteins are released laterally into the inner membrane. TIMM21 is required.
In yeast experimentally verified substrates of the TIM23 complex targeted to the inner membrane include CYB2, DLD (LDHD in human), ATP9 (ATP5G1 in human), COQ2, TIM54 (TIMM54 in human), COX4, COX5A, and ATP2 (ATP5B in human). Many other inner membrane proteins are believed to be substrates of the TIMM23 complex.
PMID: 19453276, 18174896

7. Precursor proteins enter TIMM23 PAM
Inputs: TIMM23 Complex [mitochondrial inner membrane] + Precursor Cargo of TIMM23 PAM [mitochondrial intermembrane space]
Outputs: TIMM23 PAM:Precursor Cargo [mitochondrial inner membrane]
As inferred from the yeast TIM23 complex, the human TIMM23 complex resides in the inner membrane of the mitochondrion and transfers precursor proteins to the matrix. The TIMM23 complex appears to adopt different configurations (and perhaps different subunit compositions) depending on whether the substrate is destined for the inner membrane or the matrix. Here we refer to the TIMM23 PAM complex as the configuration that delivers inner membrane proteins. The PAM17 subcomplex is required for this activity. The N-terminal presequence of precursors first interacts with TIMM50 and TIMM23 (Zhang et al. 2013). The TIMM17 and TIMM23 subunits form a channel and are required to initiate translocation of precursors.
In yeast experimentally verified substrates of TIM23:PAM include Hsp60 (HSP60 in human) and Yfh1 (Frataxin, FXN in human). Many other matrix proteins are believed to be substrates of the TIMM23 complex.
Where:
  Precursor Cargo of TIMM23 PAM = any of OTC(1-354), FXN(1-210), HSCB(1-235), HSPD1(1-573)
  TIMM23 PAM:Precursor Cargo = complex of Precursor Cargo of TIMM23 PAM, TIMM23 Complex
PMID: 19453276, 23811401, 18174896
Leads to: step 8

8. MPP cleaves targeting peptide (presequence) of matrix precursors
Inputs: TIMM23 PAM:Precursor Cargo [mitochondrial inner membrane] + H2O [mitochondrial matrix]
Outputs: Mitochondrial targeting peptides (from matrix proteins) [mitochondrial matrix] + TIMM23 PAM:Cargo [mitochondrial inner membrane]
Catalysed by: Mitochondrial processing peptidase [mitochondrial matrix], metalloendopeptidase activity (active unit: PMPCB) (EC 3.4.24.-)
As inferred from yeast, the alpha subunit of the mitochondrial processing peptidase (MPP) binds presequences of mitochondrial precursors and the beta subunit cleaves the presequence. After cleavage, proteins destined for the matrix are drawn into the matrix by ATP-dependent interaction with mtHSP70 (HSPA9, homolog of yeast SSC1) of the PAM complex.
Where:
  Mitochondrial targeting peptides (from matrix proteins) = any of OTC(1-32), FXN(1-41), HSCB(1-29), HSPD1(1-26)
  TIMM23 PAM:Cargo = complex of Cargo of TIMM23 PAM, TIMM23 Complex
  Cargo of TIMM23 PAM = any of OTC, FXN(42-210), HSCB, HSPD1
PMID: 19453276, 18174896
Leads to: step 9, step 10

9. PITRM1 proteolyzes mitochondrial targeting peptides (presequences)
Inputs: Mitochondrial targeting peptides
Location: mitochondrial matrix
Catalysed by: PITRM1, metallopeptidase activity
After MPP cleaves off targeting peptides (also called presequences) of proteins imported into the mitochondrial matrix, PITRM1 (also called PreP) proteolyzes the cleaved targeting peptides (Pinho et al. 2010, Alikhani et al. 2011, Teixeira et al. 2012). PITRM1 also cleaves amyloid beta peptide that is imported into the matrix (Falkevall et al. 2006). Missense mutations in PITRM1 are associated with a neurological syndrome comprising mental retardation, spinocerebellar ataxia, cognitive decline, psychosis and possible epilepsy (Brunetti et al. 2016).
Where:
  Mitochondrial targeting peptides = any of Mitochondrial targeting peptides (from inner membrane proteins), Mitochondrial targeting peptides (from matrix proteins)
PMID: 23041349, 26697887, 21750375, 16849325, 19962426

10. TIMM23 PAM translocates proteins from the mitochondrial intermembrane space to the mitochondrial matrix
Inputs: ATP [mitochondrial matrix] + TIMM23 PAM:Cargo [mitochondrial inner membrane]
Outputs: Cargo of TIMM23 PAM [mitochondrial matrix] + Pi [mitochondrial matrix] + TIMM23 Complex [mitochondrial inner membrane] + ADP [mitochondrial matrix]
Catalysed by: TIMM23 PAM:Cargo [mitochondrial inner membrane], transmembrane protein transporter activity (active unit: TIMM23 Complex)
As inferred from the yeast TIM23 complex, the human TIMM23 complex transports precursor proteins across the inner membrane and into the matrix. As in yeast, subunits TIMM50, TIMM17, and TIMM23 are probably necessary for initiating translocation while the PAM complex with mtHSP70 (HSPA9, yeast SSC1) provides the motive force that drives the transport. mtHSP70 binding to the precursor pulls the protein into the matrix in a reaction requiring ATP hydrolysis. The yeast reaction appears to use a Brownian ratchet mechanism (Yamano et al. 2008).
In yeast experimentally verified substrates of TIM23 PAM include Hsp60 (HSP60 in human) and Yfh1 (Frataxin, FXN in human). Many other matrix proteins are believed to be substrates of the TIMM23 complex
PMID: 18678864, 19453276, 18174896

11. TIMM8:TIMM13 chaperones hydrophobic proteins
Inputs: TIMM8:TIMM13 + Proteins Chaperoned by TIMM8:TIMM13
Outputs: TIMM8:TIMM13:Protein
Location: mitochondrial intermembrane space
As inferred from the yeast TIM8:TIM13 complex, the human TIMM8:TIMM13 complex chaperones hydrophobic membrane proteins in the intermembrane space until their insertion into the inner or outer membrane. In yeast experimentally verified substrates of the TIM8:TIM13 complex include TIM23 (TIMM23 in human) and TOM40 (TOMM40 in human). Many other mitochondrial proteins are anticipated to be chaperoned by the TIMM8:TIMM13 complex.
Where:
  TIMM8:TIMM13 = any of TIMM8A:TIMM13, TIMM8B:TIMM13
  TIMM8A:TIMM13 = complex of 3 4xHC-TIMM13, 3 4xHC-TIMM8A
  4xHC-TIMM13: with L-cystine (cross-link) at 46, L-cystine (cross-link) at 50
  4xHC-TIMM8A: with L-cystine (cross-link) at 43, L-cystine (cross-link) at 47
  TIMM8B:TIMM13 = complex of 3 4xHC-TIMM8B, 3 4xHC-TIMM13
  4xHC-TIMM8B: with L-cystine (cross-link) at 36, L-cystine (cross-link) at 40
  Proteins Chaperoned by TIMM8:TIMM13 = any of TOMM40, TIMM23, SLC25A12, SLC25A13
  TIMM8:TIMM13:Protein = complex of TIMM8:TIMM13, Proteins Chaperoned by TIMM8:TIMM13
PMID: 19453276, 15254020, 18174896
Leads to: step 12, step 13

12. SAM50 complex inserts proteins into mitochondrial outer membrane
Inputs: Cargo of SAM50 [mitochondrial intermembrane space]
Outputs: Cargo of SAM50 [mitochondrial outer membrane]
Catalysed by: SAM complex [mitochondrial outer membrane], membrane insertase activity
As inferred from the yeast SAM50 complex, the human SAMM50 Complex (SAM50 complex, TOB55 complex) inserts mainly beta-barrel proteins into the outer membrane after they have passed from the cytosol, through the TOMM40:TOMM70 complex, and into the intermembrane space.
In yeast, experimentally verified substrates of the SAM50 complex include TOM40 (TOMM40 in human), MDM10, Porin1 (VDAC1 in human), and TOM22 (TOMM22 in human). In humans, TOMM40 (Humphries et al. 2005) and VDAC1 (Kozjak-Pavlovic et al. 2007, homologous to yeast Porin1) have been shown to be substrates. Many other mitochondrial proteins are anticipated to be substrates of the SAMM50 complex.
Where:
  Cargo of SAM50 = any of TOMM40, VDAC1
  SAM complex = complex of MTX1, SAMM50, MTX2
PMID: 17510655, 19453276, 15644312, 18174896

13. TIMM22 inserts proteins into inner membrane
Inputs: Cargo of TIMM22 [mitochondrial intermembrane space]
Outputs: Cargo of TIMM22 [mitochondrial inner membrane]
Catalysed by: TIMM22 [mitochondrial inner membrane], membrane insertase activity
As inferred from the yeast TIM22 complex, human TIMM22 inserts precursor proteins into the inner membrane of the mitochondrion. The precursors are hydrophobic and may be chaperoned to TIMM22 by small TIM proteins (TIMM10, TIMM12) of the intermembrane space. In yeast, experimentally verified substrates of the TIM22 complex include AAC (ADP/ATP translocase 1, ANT, SLC25A4 in human), PIC, TIM22 (TIMM22 in human), and TIM23 (TIMM23 in human). Many other inner membrane proteins are anticipated to be substrates ofthe TIMM22 complex.
Where:
  Cargo of TIMM22 = any of SLC25A4, TIMM22, TIMM23
PMID: 19453276, 18174896

14. MIA40:ERV1 (CHCHD4:GFER) oxidizes cysteine residues to cystine disulfide bonds
Inputs: Substrates of MIA40:ERV1
Outputs: Products of MIA40:ERV1
Location: mitochondrial intermembrane space
Catalysed by: MIA40:ERV1, protein-disulfide reductase activity (active unit: CHCHD4)
Proteins are imported into the intermembrane space via the interaction between cysteine residues on the imported protein and CHCHD4 (MIA40 in yeast), which functions as a receptor to mediate translocation across the outer membrane. As inferred from the yeast MIA40:ERV1 complex, human CHCHD4 (MIA40 homolog) catalyzes the oxidation of cysteine residues in precursor proteins in the intermembrane space to form cystine bonds. The electrons from the cysteine residues are transferred to CHCHD4, then to GFER (ERV1 in yeast), and eventually to the respiratory chain. The interaction between yeast MIA40 and ERV1 is transitory.
In yeast, experimentally verified substrates of MIA40:ERV1 include COX17, COX19, CMC2, CMC3, CMC4, TIM13 (TIMM13 in human), TIM9 (TIMM9 in human), TIM10 (TIMM10 in human), CCS1 (CCS in human), TIM8 (TIMM8 in human), and ERV1 (GFER in human). Many other mitochondrial proteins are anticipated to be substrates of the MIA40:ERV1 complex.
Where:
  Substrates of MIA40:ERV1 = any of COX19, CHCHD2, CHCHD3, CHCHD5, CHCHD10, COX17, TIMM13, TIMM8A, TIMM8B, CHCHD7, CMC2, COA4, CMC4, COA6
  Products of MIA40:ERV1 = any of 4xHC-COX19, 2xHC-CHCHD2, 4xHC-CHCHD3, 4xHC-CHCHD5, 4xHC-CHCHD10, 4xHC-COX17, 4xHC-TIMM13, 4xHC-TIMM8A, 4xHC-TIMM8B, 4xHC-CHCHD7, 4xHC-CMC2, 4xHC-COA4, 6xHC-CMC4, 4xHC-COA6
  4xHC-COX19: with L-cystine (cross-link) at 30, L-cystine (cross-link) at 40
  2xHC-CHCHD2: with L-cystine (cross-link) at 134, L-cystine (cross-link) at 144
  4xHC-CHCHD3: with L-cystine (cross-link) at 183, L-cystine (cross-link) at 193
  4xHC-CHCHD5: with L-cystine (cross-link) at 58
  4xHC-CHCHD10: with L-cystine (cross-link) at 102, L-cystine (cross-link) at 112
  4xHC-COX17: with L-cystine (cross-link) at 26, L-cystine (cross-link) at 36
  4xHC-CHCHD7: with L-cystine (cross-link) at 16, L-cystine (cross-link) at 26
  4xHC-CMC2: with L-cystine (cross-link) at 14, L-cystine (cross-link) at 24
  4xHC-COA4: with L-cystine (cross-link) at 34, L-cystine (cross-link) at 44
  6xHC-CMC4: with L-cystine (cross-link) at 7, L-cystine (cross-link) at 17, L-cystine (cross-link) at 39
  4xHC-COA6: with L-cystine (cross-link) at 58, L-cystine (cross-link) at 68
  MIA40:ERV1 = complex of CHCHD4, GFER
PMID: 19453276, 20593814, 16185709, 25315652, 19409522, 15683237, 23597483, 18174896

Members (65): ACO2, ATP5F1A, ATP5F1B, ATP5MC1, BCS1L, CHCHD10, CHCHD2, CHCHD3, CHCHD4, CHCHD5, CHCHD7, CMC2, CMC4, COA4, COA6, COQ2, COX17, COX19, CS, CYC1, DNAJC19, FXN, GFER, GRPEL1, GRPEL2, HSCB, HSPA9, HSPD1, IDH3G, LDHD, MTX1, MTX2, NDUFB8, OTC, PAM16, PITRM1, PMPCA, PMPCB, SAMM50, SLC25A12, SLC25A13, SLC25A4, SLC25A6, TAFAZZIN, TIMM10, TIMM10B, TIMM13, TIMM17A, TIMM17B, TIMM21, TIMM22, TIMM23, TIMM44, TIMM50, TIMM8A, TIMM8B, TIMM9, TOMM20, TOMM22, TOMM40, TOMM5, TOMM6, TOMM7, TOMM70, VDAC1